Organism: Bacillus cereus (strain ATCC 14579 / DSM 31 / CCUG 7414 / JCM 2152 / NBRC 15305 / NCIMB 9373 / NCTC 2599 / NRRL B-3711)

Sub-pathway: heme O from protoheme
Step 1 of 1: Protoheme IX farnesyltransferase, gene ctaB (BC_3945), UniProt Q819N1, EC 2.5.1.141
  heme b + (2E,6E)-farnesyl diphosphate + H2O = Fe(II)-heme o + diphosphate [RHEA:28070]
  Location: Cell membrane; Multi-pass membrane protein
  Evidence for the pathway: by sequence model

Pathway: heme O biosynthesis (porphyrin-containing compound metabolism) in Bacillus cereus (strain ATCC 14579 / DSM 31 / CCUG 7414 / JCM 2152 / NBRC 15305 / NCIMB 9373 / NCTC 2599 / NRRL B-3711).
